EC 2.4.2.58: hydroxyproline O-arabinosyltransferase (BRENDA)
Reaction: UDP-beta-L-arabinofuranose + [protein]-trans-4-hydroxy-L-proline = UDP + [protein]-O-(beta-L-arabinofuranosyl)-trans-4-hydroxy-L-proline
Class: Transferases > Glycosyltransferases > Pentosyltransferases
Synonyms: fin, hpat, HPAT1, HPAT2, HPAT3

Ogawa-Ohnishi, M.; Matsushita, W.; Matsubayashi, Y. Identification of three hydroxyproline O-arabinosyltransferases in Arabidopsis thaliana (2013), Nat. Chem. Biol., 9, 726-730.
Organisms: Arabidopsis thaliana
Natural substrates and products: UDP-beta-L-arabinofuranose + [protein]-trans-4-hydroxy-L-proline -> UDP + [protein]-trans-4-(beta-L-arabinofuranosyl)oxy-L-proline (the enzyme catalyses the O-arabinosylation of hydroxyprolines in hydroxyproline-rich glycoproteins. The enzyme acts on the first hydroxyproline in the motif Val-hydroxyPro-hydroxyPro-Ser)
Substrates and products: UDP-beta-L-arabinofuranose + [protein]-trans-4-hydroxy-L-proline -> UDP + [protein]-trans-4-(beta-L-arabinofuranosyl)oxy-L-proline (trans-4-hydroxy-L-proline i.e. (2S,4R)-4-hydroxyproline i.e. (4R)-4-hydroxy-L-proline)
Function: malfunction (loss-of-function mutations in hydroxyproline O-arabinosyltransferase-encoding genes cause pleiotropic phenotypes that include enhanced hypocotyl elongation, defects in cell wall thickening, early flowering, early senescence and impaired pollen tube growth); physiological function (essential role of Hyp O-arabinosylation in both vegetative and reproductive growth (hypocotyl elongation, cell wall thickening, flowering, senescence and pollen tube growth))
Localisation: Golgi apparatus (Golgi-localized transmembrane protein)
Names used: hpat

Xu, C.; Liberatore, K.L.; MacAlister, C.A.; Huang, Z.; Chu, Y.H.; Jiang, K.; Brooks, C.; Ogawa-Ohnishi, M.; Xiong, G.; Pauly, M.; Van Eck, J.; Matsubayashi, Y.; van der Knaap, E.; Lippman, Z.B. A cascade of arabinosyltransferases controls shoot meristem size in tomato (2015), Nat. Genet., 47, 784-792.
Organisms: Solanum lycopersicum
Natural substrates and products: UDP-beta-L-arabinofuranose + [protein]-trans-4-hydroxy-L-proline -> UDP + [protein]-O-(beta-L-arabinofuranosyl)-trans-4-hydroxy-L-proline
Function: malfunction (enzyme mutants have enlarged meristems)
Localisation: Golgi apparatus
Source tissue: fruit
Names used: fin; hpat

MacAlister, C.A.; Ortiz-Ramirez, C.; Becker, J.D.; Feijo, J.A.; Lippman, Z.B. Hydroxyproline O-arabinosyltransferase mutants oppositely alter tip growth in Arabidopsis thaliana and Physcomitrella patens (2016), Plant J., 85, 193-208.
Organisms: Arabidopsis thaliana, Physcomitrium patens
Natural substrates and products: UDP-beta-L-arabinofuranose + [protein]-trans-4-hydroxy-L-proline -> UDP + [protein]-O-(beta-L-arabinofuranosyl)-trans-4-hydroxy-L-proline [Arabidopsis thaliana, Physcomitrium patens]
Function: malfunction (complete loss of enzyme function results in a shared defect in gametophytic tip cell growth. Knockout mutants suffer from a strong male sterility defect as a consequence of pollen tubes that fail to fully elongate following pollination) [Arabidopsis thaliana]; malfunction (complete loss of enzyme function results in a shared defect in gametophytic tip cell growth. Knockout mutation results in larger multicellular filamentous networks due to increased elongation of protonemal tip cells. The mutants also lack cell-wall associated hydroxyproline arabinosides) [Physcomitrium patens]; physiological function (the enzyme plays a major role in influencing cell elongation during tip growth) [Arabidopsis thaliana, Physcomitrium patens]
Source tissue: flower [Arabidopsis thaliana, Physcomitrium patens]; inflorescence [Arabidopsis thaliana, Physcomitrium patens]; leaf [Arabidopsis thaliana, Physcomitrium patens]; pollen [Arabidopsis thaliana, Physcomitrium patens]; root [Arabidopsis thaliana, Physcomitrium patens]; seedling [Arabidopsis thaliana, Physcomitrium patens]
Names used: HPAT1 (isoform) [Arabidopsis thaliana, Physcomitrium patens]; HPAT2 (isoform) [Arabidopsis thaliana, Physcomitrium patens]; HPAT3 (isoform) [Arabidopsis thaliana, Physcomitrium patens]

Yoro, E.; Nishida, H.; Ogawa-Ohnishi, M.; Yoshida, C.; Suzaki, T.; Matsubayashi, Y.; Kawaguchi, M. PLENTY, a hydroxyproline O-arabinosyltransferase, negatively regulates root nodule symbiosis in Lotus japonicus (2019), J. Exp. Bot., 70, 507-517 .
Organisms: Lotus japonicus
Protein: Miyakojima MG-20
Natural substrates and products: UDP-beta-L-arabinofuranose + CLE-RS1 -> ?; UDP-beta-L-arabinofuranose + CLE-RS2 -> ?; UDP-beta-L-arabinofuranose + CLE-RS3 -> ? (the enzyme preferentially associates with CLE-RS3 peptides as substrate)
Substrates and products: UDP-beta-L-arabinofuranose + (PGVOOS)3 peptide -> UDP + arabinosylated (PGVOOS)3 peptide
Function: physiological function (the enzyme negatively regulates root nodule symbiosis)
Localisation: Golgi apparatus
Subunits: x * 41600, calculated from amino acid sequence
Cloning: expressed as a C-terminal FLAG-tag fusion in Saccharomyces cerevisiae strain INVSc1
Names used: hpat; PLENTY